Nkx2-3 (MGI:MGI:97348)
Organism: Mus musculus
Type: Gene Ontology causal activity model

Annotated activities:
- Nkx2-3 acts causally upstream of or within CD4-positive, alpha-beta T cell differentiation (occurs in small intestine) [mutant phenotype: PMID 10926756]
- Nkx2-3 acts causally upstream of or within post-embryonic development [mutant phenotype: PMID 10926756]
- Nkx2-3 acts causally upstream of or within odontogenesis of dentin-containing tooth [mutant phenotype: PMID 12141427]
- Nkx2-3 acts causally upstream of or within lymph node development (results in development of lymph node) [mutant phenotype: PMID 10926756]
- Nkx2-3 acts causally upstream of or within B cell differentiation [mutant phenotype: PMID 12682228]
- Nkx2-3 acts causally upstream of or within macrophage differentiation [mutant phenotype: PMID 10926756]
- Nkx2-3 acts causally upstream of or within leukocyte migration (occurs in spleen) [mutant phenotype: PMID 10926756]
- Nkx2-3 acts causally upstream of or within spleen development (results in development of spleen) [mutant phenotype: PMID 10790368]
- Nkx2-3 acts causally upstream of or within plasma cell differentiation [mutant phenotype: PMID 10926756]
- Nkx2-3 acts causally upstream of or within post-embryonic digestive tract morphogenesis [mutant phenotype: PMID 10926756]
- Nkx2-3 acts causally upstream of or within triglyceride metabolic process (occurs in serum) [mutant phenotype: PMID 10926756]
- Nkx2-3 acts causally upstream of or within mucosa-associated lymphoid tissue development (results in development of intestine) [mutant phenotype: PMID 10926756]
- Nkx2-3 acts causally upstream of or within digestive tract development (results in development of intestine) [mutant phenotype: PMID 10926756]
- Nkx2-3 acts causally upstream of or within leukocyte migration (occurs in spleen; results in movement of leukocyte) [mutant phenotype: PMID 10790368]
- Nkx2-3 acts causally upstream of or within gland morphogenesis [mutant phenotype: PMID 10926756]
- Nkx2-3 acts causally upstream of or within digestive tract development (results in development of intestinal villus) [mutant phenotype: PMID 10207146]
- Nkx2-3 acts causally upstream of or within immune response [mutant phenotype: PMID 12682228]
- Nkx2-3 acts causally upstream of or within regulation of cell population proliferation (occurs in intestinal villus) [mutant phenotype: PMID 10207146]
- Nkx2-3 acts causally upstream of or within positive regulation of transcription by RNA polymerase II [mutant phenotype: PMID 10926756]
- Nkx2-3 acts causally upstream of or within positive regulation of transcription by RNA polymerase II (input Madcam1) [direct assay: PMID 10790368]
- Nkx2-3 acts causally upstream of or within Peyer's patch development (results in development of Peyer's patch) [mutant phenotype: PMID 10790368]
- Nkx2-3 acts causally upstream of or within leukocyte homeostasis (occurs in blood) [mutant phenotype: PMID 10926756]